beta-D-glucosyl-(1<->1)-N-octadecanoylsphing-4-enine(in) = beta-D-glucosyl-(1<->1)-N-octadecanoylsphing-4-enine(out)
Rhea reaction RHEA:77263

Left side:
- beta-D-glucosyl-(1<->1)-N-octadecanoylsphing-4-enine [β-D-glucosyl-N-octadecanoylsphingosine] (inside): CHEBI:84719; formula C42H81NO8, charge 0; SMILES CCCCCCCCCCCCC/C=C/[C@@H](O)[C@H](CO[C@@H]1O[C@H](CO)[C@@H](O)[C@H](O)[C@H]1O)NC(=O)CCCCCCCCCCCCCCCCC
Right side:
- beta-D-glucosyl-(1<->1)-N-octadecanoylsphing-4-enine [β-D-glucosyl-N-octadecanoylsphingosine] (outside): CHEBI:84719; formula C42H81NO8, charge 0; SMILES CCCCCCCCCCCCC/C=C/[C@@H](O)[C@H](CO[C@@H]1O[C@H](CO)[C@@H](O)[C@H](O)[C@H]1O)NC(=O)CCCCCCCCCCCCCCCCC
Reaction SMILES (left to right): CCCCCCCCCCCCC/C=C/[C@@H](O)[C@H](CO[C@@H]1O[C@H](CO)[C@@H](O)[C@H](O)[C@H]1O)NC(=O)CCCCCCCCCCCCCCCCC>>CCCCCCCCCCCCC/C=C/[C@@H](O)[C@H](CO[C@@H]1O[C@H](CO)[C@@H](O)[C@H](O)[C@H]1O)NC(=O)CCCCCCCCCCCCCCCCC
Status: approved, transport across a membrane, chemically balanced.
Specific form of: a beta-D-glucosyl-(1<->1')-N-acylsphing-4-enine(in) = a beta-D-glucosyl-(1<->1')-N-acylsphing-4-enine(out) (RHEA:77259)

Enzymes curated in Swiss-Prot (6 proteins, 6 organisms):
- Homo sapiens (Human): PLEKHA8, Pleckstrin homology domain-containing family A member 8 (Q96JA3; experimental; PMID:17687330)
- Bos taurus (Bovine): PLEKHA8, Pleckstrin homology domain-containing family A member 8 (F1MS15; by similarity)
- Canis lupus familiaris (Dog) (Canis familiaris): PLEKHA8, Pleckstrin homology domain-containing family A member 8 (D2KC46; by similarity)
- Danio rerio (Zebrafish) (Brachydanio rerio): plekha8, Pleckstrin homology domain-containing family A member 8 (Q5U3N0; by similarity)
- Mus musculus (Mouse): Plekha8, Pleckstrin homology domain-containing family A member 8 (Q80W71; by similarity)
- Rattus norvegicus (Rat): Plekha8, Pleckstrin homology domain-containing family A member 8 (D3ZY60; by similarity)

Literature: PMID:17687330
